BMPs (Bone morphogenetic proteins and other transforming growth factor-beta superfamily)
Signalling relations curated in SPIKE. Organism: Homo sapiens.

Family with members: GDF7, AMH, BMP8A, BMP2, BMP4, BMP5, BMP6, BMP7, BMP8B, GDF5